A compound

Properties
- Formula: C6H6O2
- Exact mass: 110.0368
- Mol weight: 110.11

Reactions
- this compound + Oxygen + NADPH + H+ <=> Benzene-1,2,4-triol + NADP+ + H2O (R05249, EC 1.14.13.219)
- 1,2,3-Trihydroxybenzene + NADP+ + H2O <=> this compound + Oxygen + NADPH + H+ (R05250)
- this compound + NADH + H+ + Oxygen <=> Benzene-1,2,4-triol + NAD+ + H2O (R11347, EC 1.14.13.220)
- this compound + FADH2 + Oxygen <=> Benzene-1,2,4-triol + FAD + H2O (R11348, EC 1.14.14.27)
- 2,6-Dihydroxybenzoate <=> this compound + CO2 (R11353, EC 4.1.1.103)

Pathways
- Benzoate degradation (map00362)
- Microbial metabolism in diverse environments (map01120)

The compound described above: Resorcinol
KEGG compound C01751
Also called: Resorcin; 1,3-Benzenediol; 1,3-Dihydroxybenzene; m-Hydroquinone

Comment
- Same as: D00133

Cross-references
- CAS: 108-46-3
- PubChem: 4884
- KNApSAcK: C00002671
- PDB-CCD: RCO[PDBj]
- NIKKAJI: J2.863K
